# Macimorelin Predicted Metabolism Pathway (SMP0174740)

Organism: Homo sapiens
Category: Metabolic

## Description
Metabolites of Macimorelin are predicted with biotransformer.

## Proteins
Cytochrome P450 3A4 (CYP3A4, P08684)

## Compounds and other labels in the diagram
Liver

## References
PMID 35536252, PMID 11181494, PMID 3460094, PMID 3267210